Map: Cytoskeleton in muscle cells
KEGG network variation map nt06539, Homo sapiens
Category: Pathway view; Cellular process

[Members]
- Extracellular matrix - Basal lamina (N01814): (COL1/3/5/9/11A+DCN+VCAN+ELN) == (COL6A+THBS) == (COL4A+FBLN1/2+HSPG2+NID+FN1+SDC+AGRN+BGN+FBN1/2) == Costamere
- Desmosome - Vimentin filaments (N01758): (DSC2,DSG2) == (PKP2,JUP+DSP) == (DES,VIM) == Z-disc
- Vinculin-talin-integrin macromolecular complex (N01815): ECM == LAMA == (ITGA+ITGB) == TLN == VCL == ACTN == ACTB/G == Z-disc
- Costamere (N01816): ECM == LAMA == (DAG1+SGC+SSPN) == (DMD+SNTA/B+DTNA+FLNC) == DES == Z-disc
- Myosin thick filament (N01817): Actin_thin_filament == (MYH+MYL+MYBP) == TTN == (MYOM,TCAP) == M-band,Z-disc
- Actin thin filament, muscle contraction (N01818): Ca2+ -> (TNNC+TNNI+TNNT) -| TPM -| ACTA/C == MYH == Myosin_thick_filament
- Actin thin filament, length regulation (N01819): (TMOD,LMOD) == (ACTA/C+TPM+(NEB,NEBL)) == CAPZ == Z-disc
- Sarcomere, Z-disc (N01820): Actin_thin_filament == ACTA/C == (MYOT+ACTN2/3) == (MLP,MYOZ,MYPN,MARP,FLNC,Formin,CEFIP)
- Sarcomere, M-band (N01821): Myosin_thick_filament == MYOM == (OBSCN,ENO,MURF,CAPN,CFL2)
- Linker of nucleoskeleton and cytoskeleton (LINC) complex (N01822): DES == PLEC == (SYNE3,SYNE1,SYNE2) == (SUN,TMEM43,EMD,LBR) == (LMNA+LMNB)

[Diseases]
- Dilated cardiomyopathy (H00294)
- Hypertrophic cardiomyopathy (H00292)
- Restrictive cardiomyopathy (H01219)
- Arrhythmogenic right ventricular cardiomyopathy (H00293)
- Congenital myopathy (H01810)
- Dystrophinopathies (H00562)
- Limb-girdle muscular dystrophy (H00593)

[Cross-references]
- PATH: hsa04820
